3-(2-benzyloxyphenyl)-5-chloromethylisoxazole
organism not stated, Comparative Toxicogenomics Database, MeSH C584469

3-(2-benzyloxyphenyl)-5-chloromethylisoxazole results in increased phosphorylation of protein:
- CFTR (PMID 25946147)
